# Sodium/potassium-transporting ATPase subunit beta-2 (gene ATP1B2, UniProt P14415, HMDBP01224, locus 17p13.1); also called Sodium/potassium-dependent ATPase subunit beta-2

Organism: Homo sapiens
Type: enzyme
Location: Membrane; Single-pass type II membrane protein
General function: Involved in sodium:potassium-exchanging ATPase activity
Specific function: This is the non-catalytic component of the active enzyme, which catalyzes the hydrolysis of ATP coupled with the exchange of Na(+) and K(+) ions across the plasma membrane. The exact function of the beta-2 subunit is not known
Domains: Na_K-ATPase (PF00287)

## Pathways
3-Methylthiofentanyl Action Pathway (SMP00679); Acebutolol Action Pathway (SMP00296); Alfentanil Action Pathway (SMP00413); Alprenolol Action Pathway (SMP00297); Alvimopan Action Pathway (SMP00685); Amiloride Action Pathway (SMP00133); Amiodarone Action Pathway (SMP00665); Amlodipine Action Pathway (SMP00376); Anileridine Action Pathway (SMP00674); Arbutamine Action Pathway (SMP00664); Atenolol Action Pathway (SMP00298); Bendroflumethiazide Action Pathway (SMP00090); Benzocaine Action Pathway (SMP00392); Betaxolol Action Pathway (SMP00299); Bevantolol Action Pathway (SMP00668); Bisoprolol Action Pathway (SMP00300); Blue diaper syndrome (SMP00583); Bopindolol Action Pathway (SMP00657); Bumetanide Action Pathway (SMP00088); Bupivacaine Action Pathway (SMP00393); Bupranolol Action Pathway (SMP00670); Buprenorphine Action Pathway (SMP00684); Carfentanil Action Pathway (SMP00414); Carteolol Action Pathway (SMP00658); Carvedilol Action Pathway (SMP00367); Chloroprocaine Action Pathway (SMP00394); Chlorothiazide Action Pathway (SMP00078); Chlorthalidone Action Pathway (SMP00122); Citalopram Action Pathway (SMP00424); Cocaine Action Pathway (SMP00395); Codeine Action Pathway (SMP00405); Cyclothiazide Action Pathway (SMP00103); Cystinuria (SMP00723); Desipramine Action Pathway (SMP00423); Dezocine Action Pathway (SMP00676); Dibucaine Action Pathway (SMP00396); Dihydromorphine Action Pathway (SMP00689); Diltiazem Action Pathway (SMP00359); Dimethylthiambutene Action Pathway (SMP00680); Diphenoxylate Action Pathway (SMP00675); Disopyramide Action Pathway (SMP00325); Dobutamine Action Pathway (SMP00662); Epinephrine Action Pathway (SMP00661); Eplerenone Action Pathway (SMP00135); Escitalopram Action Pathway (SMP00425); Esmolol Action Pathway (SMP00301); Ethacrynic Acid Action Pathway (SMP00097); Ethylmorphine Action Pathway (SMP00681); Felodipine Action Pathway (SMP00377); Fentanyl Action Pathway (SMP00415); Flecainide Action Pathway (SMP00331); Fluoxetine Action Pathway (SMP00426); Fosphenytoin (Antiarrhythmic) Action Pathway (SMP00326); Furosemide Action Pathway (SMP00115); Glucose Transporter Defect (SGLT2) (SMP00184); Hartnup Disorder (SMP00189); Heroin Action Pathway (SMP00407); Hydrochlorothiazide Action Pathway (SMP00100); Hydrocodone Action Pathway (SMP00411); Hydroflumethiazide Action Pathway (SMP00108); Hydromorphone Action Pathway (SMP00410); Ibutilide Action Pathway (SMP00332); Iminoglycinuria (SMP00193); Imipramine Action Pathway (SMP00422); Indapamide Action Pathway (SMP00110); Isoprenaline Action Pathway (SMP00663); Isradipine Action Pathway (SMP00378); Ketobemidone  Action Pathway (SMP00690); Kidney Function (SMP00483); Labetalol Action Pathway (SMP00368); Lactose Degradation (SMP00457); Lactose Intolerance (SMP00458); Levallorphan Action Pathway (SMP00683); Levobunolol Action Pathway (SMP00666); Levobupivacaine Action Pathway (SMP00397); Levomethadyl Acetate Action Action Pathway (SMP00677); Levorphanol Action Pathway (SMP00673); Lidocaine (Antiarrhythmic) Action Pathway (SMP00328); Lidocaine (Local Anaesthetic) Action Pathway (SMP00398); Lysinuric Protein Intolerance (SMP00197); Lysinuric protein intolerance (LPI) (SMP00585); Mepivacaine Action Pathway (SMP00399); Methadone Action Pathway (SMP00408); Methadyl Acetate Action Pathway (SMP00678); Methyclothiazide Action Pathway (SMP00081); Metipranolol Action Pathway (SMP00667); Metolazone Action Pathway (SMP00105); Metoprolol Action Pathway (SMP00302); Mexiletine Action Pathway (SMP00329); Morphine Action Pathway (SMP00406); Muscle/Heart Contraction (SMP00588); Nadolol Action Pathway (SMP00303); Nalbuphine Action Pathway (SMP00691); Naloxone Action Pathway (SMP00688); Naltrexone Action Pathway (SMP00687); Nebivolol Action Pathway (SMP00366); Nicotine Action Pathway (SMP00431); Nifedipine Action Pathway (SMP00379); Nimodipine Action Pathway (SMP00380); Nisoldipine Action Pathway (SMP00381); Nitrendipine Action Pathway (SMP00382); Oxprenolol Action Pathway (SMP00304); Oxybuprocaine Action Pathway (SMP00400); Oxycodone Action Pathway (SMP00409); Oxymorphone Action Pathway (SMP00412); Penbutolol Action Pathway (SMP00305); Pentazocine Action Pathway (SMP00686); Phenytoin (Antiarrhythmic) Action Pathway (SMP00327); Pindolol Action Pathway (SMP00306); Polythiazide Action Pathway (SMP00080); Practolol Action Pathway (SMP00669); Prilocaine Action Pathway (SMP00401); Procainamide (Antiarrhythmic) Action Pathway (SMP00324); Procaine Action Pathway (SMP00402); Proparacaine Action Pathway (SMP00403); Propoxyphene Action Pathway (SMP00672); Propranolol Action Pathway (SMP00307); Quinethazone Action Pathway (SMP00091); Quinidine Action Pathway (SMP00323); Remifentanil Action Pathway (SMP00416); Ropivacaine Action Pathway (SMP00404); Sotalol Action Pathway (SMP00660); Spironolactone Action Pathway (SMP00134); Sufentanil Action Pathway (SMP00417); Timolol Action Pathway (SMP00659); Tocainide Action Pathway (SMP00330); Torsemide Action Pathway (SMP00118); Tramadol Action Action Pathway (SMP00671); Trehalose Degradation (SMP00467); Triamterene Action Pathway (SMP00132); Trichlormethiazide Action Pathway (SMP00121); Verapamil Action Pathway (SMP00375)

## Associated metabolites
Adenosine triphosphate; Magnesium; Potassium; Sodium; ADP; Phosphate; Water

## Gene Ontology
Component: membrane; cell part
Function: transmembrane transporter activity; substrate-specific transmembrane transporter activity; ion transmembrane transporter activity; cation transmembrane transporter activity; inorganic cation transmembrane transporter activity; monovalent inorganic cation transmembrane transporter activity; potassium ion transmembrane transporter activity; potassium-transporting atpase activity; sodium:potassium-exchanging atpase activity; transporter activity
Process: atp biosynthetic process; nucleobase, nucleoside and nucleotide metabolic process; nucleobase, nucleoside, nucleotide and nucleic acid metabolic process; nucleoside phosphate metabolic process; cellular nitrogen compound metabolic process; nitrogen compound metabolic process; metabolic process; sodium ion transport; purine nucleotide metabolic process; purine nucleotide biosynthetic process; purine nucleoside triphosphate biosynthetic process; purine ribonucleoside triphosphate biosynthetic process; establishment of localization; transport; nucleotide metabolic process; ion transport; cation transport; monovalent inorganic cation transport; potassium ion transport

## References
PMID 19159218, PMID 14702039, PMID 15489334, PMID 2538450, PMID 8305453, PMID 8918259, PMID 9524271